A2M
Type: protein
Organism: Homo sapiens
Identifier: P01023
Protein name: Alpha-2-macroglobulin

Targets:
- A2M down-regulates the activity of MMP2 by binding. PMID 9344465
- A2M down-regulates the activity of MMP9 by binding. PMID 9344465